# hdhA (7alpha-hydroxysteroid dehydrogenase, P0AET8), Escherichia coli K-12

Lipid metabolism enzyme curated in SwissLipids (SLP:000001736). Curated reactions: 5.

- chenodeoxycholate + NAD+ => 7-oxolithocholate + H+ + NADH [RHEA:42037]
- 1 taurochenodeoxycholate + 1 NAD+ => 1 NADH + 1 7-oxo-taurolithocholate + 1 H+ [RHEA:53825]
- NAD+ + cholate => NADH + 3alpha,12alpha-dihydroxy-7-oxo-5beta-cholanate + H+ [RHEA:19410]
- 1 glycochenodeoxycholate + 1 NAD+ => 1 7-oxo-glycolithocholate + 1 NADH + 1 H+ [RHEA:53845]
- 1 NAD+ + 1 taurocholate => 1 H+ + 1 7-oxo-taurodeoxycholate + 1 NADH [RHEA:53849]